Equation: norspermidine + S-adenosyl 3-(methylsulfanyl)propylamine = norspermine + S-methyl-5'-thioadenosine + H(+)
Left side:
- norspermidine [bis(3-azaniumylpropyl)azanium]: CHEBI:57920; formula C6H20N3, charge 3; SMILES [NH3+]CCC[NH2+]CCC[NH3+]
- S-adenosyl 3-(methylsulfanyl)propylamine [S-adenosylmethioninaminium]: CHEBI:57443; formula C14H24N6O3S, charge 2; SMILES C[S+](CCC[NH3+])C[C@H]1O[C@@H](n2cnc3c(N)ncnc32)[C@H](O)[C@@H]1O
Right side:
- norspermine [3,3,3-tetraminium(4+)]: CHEBI:58704; formula C9H28N4, charge 4; SMILES [NH3+]CCC[NH2+]CCC[NH2+]CCC[NH3+]
- S-methyl-5'-thioadenosine [5'-S-methyl-5'-thioadenosine]: CHEBI:17509; formula C11H15N5O3S, charge 0; SMILES CSC[C@H]1O[C@@H](n2cnc3c(N)ncnc32)[C@H](O)[C@@H]1O
- H(+) [hydron]: CHEBI:15378; formula H, charge 1; SMILES [H+]
Reaction SMILES (left to right): [NH3+]CCC[NH2+]CCC[NH3+].C[S+](CCC[NH3+])C[C@H]1O[C@@H](N2C=NC3=C2N=CN=C3N)[C@H](O)[C@@H]1O>>[NH3+]CCC[NH2+]CCC[NH2+]CCC[NH3+].CSC[C@H]1O[C@@H](N2C=NC3=C2N=CN=C3N)[C@H](O)[C@@H]1O.[H+]
Status: approved, chemically balanced.

Enzymes curated in Swiss-Prot (4 proteins, 4 organisms):
- Hyperthermus butylicus (strain DSM 5456 / JCM 9403 / PLM1-5): speE1 (A2BIX4; experimental; PMID:19822146)
- Pyrobaculum aerophilum (strain ATCC 51768 / DSM 7523 / JCM 9630 / CIP 104966 / NBRC 100827 / IM2): speE (Q8ZXM4; experimental; PMID:19822146)
- Saccharolobus solfataricus (strain ATCC 35092 / DSM 1617 / JCM 11322 / P2) (Sulfolobus solfataricus): speE (Q9UXE4; experimental; PMID:3096734)
- Thermus thermophilus (strain ATCC 27634 / DSM 579 / HB8): speE (Q5SK28; experimental; PMID:21458463)

Literature: PMID:19822146, PMID:3096734

Enzyme classification: EC 2.5.1.126, norspermine synthase
Cross-references: MetaCyc RXN-15698
Rhea entry RHEA:42864.
